A lipid-related gene of Rattus norvegicus (LIPID MAPS Proteome Database).

EC Number: 3.1.3.25
Summary: mouse homolog is an enzyme that catalyzes the synthesis of free myo-inositol from various myo-inositol monophosphates [RGD, Feb 2006]
Catalytic Activity: Myo-inositol phosphate + H(2)O = myo-inositol + phosphate.
Cofactor: Name=Mg(2+); Xref=ChEBI:CHEBI:18420; Evidence= ;
Function: Can use myo-inositol monophosphates, scylloinositol 1,4- diphosphate, glucose-1-phosphate, beta-glycerophosphate, and 2'- AMP as substrates. Has been implicated as the pharmacological target for lithium Li(+) action in brain (By similarity)
Pathway: Polyol metabolism; myo-inositol biosynthesis; myo- inositol from D-glucose 6-phosphate: step 2/2.
Similarity: Belongs to the inositol monophosphatase family
KEGG pathways: Inositol phosphate metabolism; Inositol phosphate metabolism, Ins(1,3,4,5)P4 => Ins(1,3,4)P3 => myo-inositol; Metabolic pathways; Phosphatidylinositol signaling system
Reactome pathways: Inositol phosphate metabolism; Metabolism; Synthesis of IP2, IP, and Ins in the cytosol
GO function: inositol monophosphate 1-phosphatase activity (IEA); inositol monophosphate 3-phosphatase activity (IEA); inositol monophosphate 4-phosphatase activity (IEA); metal ion binding (IEA)
GO process: inositol biosynthetic process (IEA); inositol phosphate dephosphorylation (IEA); phosphatidylinositol phosphorylation (IEA)
GO component: cytoplasm (IEA)
Domains: Inositol monophosphatase, Lithium-sensitive; Inositol monophosphatase, conserved site; Inositol monophosphatase, metal-binding site; Inositol_monophosphatase

This is Impa2, inositol (myo)-1(or 4)-monophosphatase 2 (Rattus norvegicus).